# tRNA-splicing ligase complex
Organism: Homo sapiens
Complex Portal accession: CPX-6411

tRNA ligase required for tRNA splicing, thus regulating tRNA maturation. Joins the resulting exon halves once introns have been removed from pre-tRNAs, acting upon the 2',3' cyclic phosphate of the 5' exon to ligate the second exon This complex, or a sub-complex of it, may also shuttle between the nucleus and the cytoplasm.

Properties: ZBTB8OS facilitates the DDX1-dependent formation of an RTCB-guanylate intermediate central to RNA ligation.

Gene Ontology: RNA ligase (ATP) activity (GO:0003972); RNA binding (GO:0003723); tRNA splicing, via endonucleolytic cleavage and ligation (GO:0006388); tRNA-splicing ligase complex (GO:0072669); nucleus (GO:0005634); cytoplasm (GO:0005737)

Components:
1. manganese(2+) (CHEBI:29035), 2 copies
2. TSLIG3B (tRNA splicing ligase complex subunit 3B, UniProt Q52LJ0)
3. TSLIG1 (tRNA splicing ligase complex subunit 1, UniProt Q8IWT0)
4. TSLIG3A (Protein TSLIG3A, UniProt Q8NCA5)
5. DDX1 (ATP-dependent RNA helicase DDX1, UniProt Q92499)
6. TSLIG2 (tRNA splicing ligase complex subunit 2, UniProt Q9BVC5)
7. RTRAF (tRNA-splicing ligase complex subunit RTRAF, UniProt Q9Y224)
8. RTCB (RNA-splicing ligase RTCB, UniProt Q9Y3I0), 1 copy

EC: 6.5.1.8
Reactome: R-HSA-5696778
hu.MAP: huMAP3_06848.1, huMAP3_14669.1, huMAP3_00810.1
Evidence: biological system reconstruction evidence based on inference from background scientific knowledge used in manual assertion (ECO:0005547)
References: PMID 24870230, PMID 21311021, PMID 24608264